Pentose phosphate pathway in Methanococcus maripaludis (strain C6 / ATCC BAA-1332)

Class: Carbohydrate degradation

Sub-pathway: D-ribose 5-phosphate from D-ribulose 5-phosphate (non-oxidative stage)
Step 1 of 1: Ribose-5-phosphate isomerase A, gene rpiA (MmarC6_1484), UniProt A9AAC4, EC 5.3.1.6
  aldehydo-D-ribose 5-phosphate = D-ribulose 5-phosphate [RHEA:14657]
  Function: Catalyzes the reversible conversion of ribose-5-phosphate to ribulose 5-phosphate.
  Evidence for the pathway: by sequence model

Sub-pathway: D-glyceraldehyde 3-phosphate and beta-D-fructose 6-phosphate from D-ribose 5-phosphate and D-xylulose 5-phosphate (non-oxidative stage)
Step 2 of 3: Transaldolase, gene tal (MmarC6_1366), UniProt A9AA06, EC 2.2.1.2
  D-sedoheptulose 7-phosphate + D-glyceraldehyde 3-phosphate = D-erythrose 4-phosphate + beta-D-fructose 6-phosphate [RHEA:17053]
  Location: Cytoplasm
  Function: Transaldolase involved in the non-oxidative phase in the pentose phosphate pathway. Catalyzes the reversible conversion of sedoheptulose-7-phosphate and D-glyceraldehyde 3-phosphate into erythrose-4-phosphate and beta-D-fructose 6-phosphate. Transaldolase is important for the balance of metabolites in the pentose-phosphate pathway.
  Evidence for the pathway: by sequence model
